SARS-COV APOPTOSIS
Organism: Homo sapiens
SIGNOR pathway: SIGNOR-SARS-COV-APOPTOSIS

Apoptosis is the programmed cell death process activated under cellular stress conditions and characterized by an extremely organised disassembly of cellular structures. Two are the main pathways activated during apoptosis: the intrinsic pathway that involves Bcl2 family proteins and the extrinsic pathway, involving the cascade of the death ligands (such as FasL and TNF-α). The extopic expression of several HCoVs, such as S, E, M, N, 3a, 3b, 6, 7a and 8a promotes apoptosis in infected cells. The molecular mechanisms are poorly characterized. In addition, in HCoV-infected cells, caspase-dependent apoptosis processes are induced and modulated by the activation of the mitogen-activated protein kinase (MAPK) pathway.

Causal relations, from stimulus to outcome:
- TNF (Tumor necrosis factor) [extracellular] up-regulates the activity of TNFRSF1A [receptor] by binding.
  Evidence (PMID 23070005; Homo sapiens): For TNFR1, the cytokine TNFα binds to the receptor and triggers its trimerization, which leads to the assembly of the receptor complex and initiation of signaling.
  Evidence (PMID 10634209; Homo sapiens): TNF-induced apoptosis is mediated primarily through the activation of type I receptors
  Evidence (PMID 11502070; Homo sapiens): Binding of tnf to the extracellular domain of tnfrsf1a leads to homotrimerization.
- FASLG (Tumor necrosis factor ligand superfamily member 6) [extracellular] up-regulates the activity of FAS [receptor] by binding.
  Evidence (PMID 14965271; Homo sapiens): Fas (CD95) is activated by its natural ligand FasL
  Evidence (PMID 9228058; Homo sapiens, HEK-293 cell, kidney): The death-inducing receptor fas is activated when cross-linked by the type ii membrane protein faslg (fasl)
- S (Spike glycoprotein, Severe acute respiratory syndrome-related coronavirus) [extracellular] up-regulates Apoptosis (phenotype) (indirect).
  Evidence (PMID 16310778; Chlorocebus aethiops, Vero cell): We demonstrated that the adenovirus-mediated over-expression of SARS-CoV spike (S) protein and its C-terminal domain (S2) induce apoptosis in Vero E6 cells in a time- and dosage-dependent manner
- ER stress (stimulus) [extracellular] up-regulates BID (indirect).
  Evidence (PMID 22492984; Homo sapiens): Exposure to stress results in the induction of bh3-only proteins, which neutralise the pro-survival proteins
- ER stress (stimulus) [extracellular] up-regulates BCL2L11 (indirect).
  Evidence (PMID 22492984; Homo sapiens): Exposure to stress results in the induction of bh3-only proteins, which neutralise the pro-survival proteins
- Host translation inhibitor nsp1 (Replicase polyprotein 1ab, Severe acute respiratory syndrome coronavirus 2) up-regulates Apoptosis (phenotype) (indirect).
  Evidence (PMID 33188728; Homo sapiens, NCI-H1299 cell): We present here data demonstrating that among all viral proteins, Nsp1 causes the most severe viability reduction in the cells of human lung origin. We found that introduction of Nsp1, but not other viral proteins, induced apoptosis in H1299 cells
- M (Membrane protein, Severe acute respiratory syndrome-related coronavirus) down-regulates the activity of AKT (protein family) (indirect).
  Evidence (PMID 25271362; Homo sapiens, HEK-293FT cell): Consistent with our previous result, we detected a reduced phosphorylated PKB/Akt level and diminished PKB/Akt activity in mammalian cells expressing M-protein.
- M (Membrane protein, Severe acute respiratory syndrome-related coronavirus) up-regulates the activity of CASP9 (indirect).
  Evidence (PMID 25271362; Homo sapiens): Taken together, our results demonstrated that expression of M-protein causes activation of both caspases 8 and 9 via the PKB/Akt signalling cascades.
- M (Membrane protein, Severe acute respiratory syndrome-related coronavirus) up-regulates the activity of CASP8 (indirect).
  Evidence (PMID 25271362; Homo sapiens): Taken together, our results demonstrated that expression of M-protein causes activation of both caspases 8 and 9 via the PKB/Akt signalling cascades.
- 3a (ORF3a protein, Severe acute respiratory syndrome-related coronavirus) up-regulates the activity of p38 (protein family) (indirect).
  Evidence (PMID 18632968; Homo sapiens, HuH-7 cell): Severe Acute Respiratory Syndrome Coronavirus 3a Protein Activates the Mitochondrial Death Pathway Through p38 MAP Kinase Activation
- 3a (ORF3a protein, Severe acute respiratory syndrome-related coronavirus) up-regulates the activity of CYCS (indirect).
  Evidence (PMID 18632968; Homo sapiens): Thus, caspase-9 activation and cytochrome c release in cells expressing the 3a protein indicated that this viral protein also activates the intrinsic pathway of apoptosis.
- 3a (ORF3a protein, Severe acute respiratory syndrome-related coronavirus) up-regulates the activity of CASP9 (indirect).
  Evidence (PMID 18632968; Homo sapiens): Thus, caspase-9 activation and cytochrome c release in cells expressing the 3a protein indicated that this viral protein also activates the intrinsic pathway of apoptosis.
- 3b (ORF3b protein, Severe acute respiratory syndrome-related coronavirus) up-regulates the activity of Apoptosis (phenotype) (indirect).
  Evidence (PMID 16965829; Chlorocebus aethiops): Over-expression of severe acute respiratory syndrome coronavirus 3b protein induces both apoptosis and necrosis in Vero E6 cells
- 6 (ORF6 protein, Severe acute respiratory syndrome-related coronavirus) up-regulates Apoptosis (phenotype) (indirect).
  Evidence (PMID 18708124; Chlorocebus aethiops): A SARS-CoV protein, ORF-6, induces caspase-3 mediated, ER stress and JNK-dependent apoptosis
- 7a (ORF7a protein, Severe acute respiratory syndrome-related coronavirus) up-regulates Apoptosis (phenotype) (indirect).
  Evidence (PMID 17686858; Chlorocebus aethiops, Vero cell): Cells expressing the ORF7a or ORF7b protein undergo apoptosis.
- 7a (ORF7a protein, Severe acute respiratory syndrome-related coronavirus) down-regulates the activity of BCL2L1 by binding.
  Evidence (PMID 17428862; Homo sapiens): In this study, we show that the overexpression of Bcl-XL, a prosurvival member of the Bcl-2 family, blocks 7a-induced apoptosis, suggesting that the mechanism for apoptosis induction by 7a is at the level of or upstream from the Bcl-2 family.
- E (Envelope small membrane protein, Severe acute respiratory syndrome-related coronavirus) down-regulates the activity of BCL2L1 (indirect).
  Evidence (PMID 16048439; Homo sapiens, JURKAT cell): SARS-CoV E protein induces apoptosis by 'sequestering' Bcl-xL to the membranes of ER and Golgi, where the SARS-CoV E protein is located. As a consequence, the existing balance between pro-survival protein Bcl-xL and pro-apoptotic proteins, including Bax and BH3-domain-only proteins, is tipped by SARS CoV E protein, so that sequestered Bcl-xL could not fulfil its normal function in inhibition of apoptosis.   This result implied that SARS-CoV E protein might induce T-cell apoptosis via a pathway antagonistic to the mitochondrion-dependent mechanism of Bcl-xL.
- MCL1 (Induced myeloid leukemia cell differentiation protein Mcl-1) down-regulates BAX by binding.
  Evidence (PMID 17289999; Homo sapiens): Which of the multiple pro-survival proteins that can bind Bax (fig. S15A) can functionally restrain it? Mcl-1 must, because neutralizing Mcl-1 by enforced Noxa expression rendered MEFs containing only Bax (Bak KO cells) sensitive to the Bad BH3 mimetic ABT-737 (Fig. 4A), which inactivates Bcl-2, Bcl-xL, and Bcl-w
- 8a (ORF8a protein, Severe acute respiratory syndrome-related coronavirus) up-regulates Apoptosis (phenotype) (indirect).
  Evidence (PMID 17597455; Homo sapiens, HuH-7 cell): Open Reading Frame 8a of the Human Severe Acute Respiratory Syndrome Coronavirus Not Only Promotes Viral Replication but Also Induces Apoptosis
- 7b (Protein non-structural 7b, Severe acute respiratory syndrome-related coronavirus) up-regulates Apoptosis (phenotype) (indirect).
  Evidence (PMID 17686858; Chlorocebus aethiops, Vero cell): Cells expressing the ORF7a or ORF7b protein undergo apoptosis.
- TNFRSF1A (Tumor necrosis factor receptor superfamily member 1A) [receptor] up-regulates the activity of TRADD by binding.
  Evidence (PMID 11502070; Homo sapiens): The death domain of tnfrsf1a provides a novel molecular interface that interacts specifically with the death domain of tradd.
  Evidence (PMID 7758105; Homo sapiens, HEK-293 cell): We have identified a novel 34 kda protein, designated tradd, that specifically interacts with an intracellular domain of tnfr1 tradd interacts with the death domain of tnfrsf1a to initiate distinct signaling cascades for two of the most important biological activities of tnf, nf-kb activation and programmed cell death tradd, a novel protein that specifically interacts with the death domain of tnfr1 and activates signaling pathways for both of these activities when overexpressed.
- FAS (Tumor necrosis factor receptor superfamily member 6) [receptor] up-regulates the activity of FADD by binding.
  Evidence (PMID 21959933; Homo sapiens): Aggregation-induced conformational changes in fas lead to the formation of the death-inducing signalling complex (disc) which involves recruitment of the adaptor protein fadd/mort1 through a homotypic interaction of death domains, present in both the intracellular region of fas and the c-terminus of fadd.
- BCL2L11 (Bcl-2-like protein 11) up-regulates the activity of BAX by binding.
  Evidence (PMID 11997495; Homo sapiens, HEK-293 cell): We have shown that the interaction of the bims and bimad isoforms with bax leads to a conformational change in this protein analogous to that triggered by the bh3-only protein bid.We find short peptides representing the alpha-helical bh3 domains of bid or bim are capable of inducing oligomerization of bak and bax to release cytochrome.
- CASP9 (Caspase-9) up-regulates the activity of CASP3 by cleavage.
  Evidence (PMID 15657060; Homo sapiens): Following autoprocessing in the apoptosome, caspase-9 cleaves and activates caspase-3.
  Evidence (PMID 9390557; Homo sapiens, HeLa cell): Activated caspase-9 in turn cleaves and activates caspase-3. Mutation of the active site of caspase-9 attenuated the activation of caspase-3 and cellular apoptotic response in vivo, indicating that caspase-9 is the most upstream member of the apoptotic protease cascade.
- BID (BH3-interacting domain death agonist) down-regulates the activity of BCL2L1 by binding.
  Evidence (PMID 22464442; Homo sapiens, MCF-7 cell): Overexpression of antiapoptotic proteins including Bcl-XL and/or Bcl-2 contributes to tumor initiation, progression, and resistance to therapy by direct interactions with proapoptotic BH3 proteins. Release of BH3 proteins from antiapoptotic proteins kills some cancer cells and sensitizes others to chemotherapy. Binding of Bcl-XL and Bcl-2 to the BH3 proteins Bad, Bid, and the three major isoforms of Bim was measured for fluorescent protein fusions in live cells using fluorescence lifetime imaging microscopy and fluorescence resonance energy transfer.
- BID up-regulates BAX by binding.
  Evidence (PMID 15574335; Homo sapiens): We find short peptides representing the alpha-helical bh3 domains of bid or bim are capable of inducing oligomerization of bak and bax to release cytochrome cthe first alfa helix of bax plays a necessary role in its ligand-induced activation by the bh3-only proteins bid and puma
- CYCS (Cytochrome c) up-regulates the activity of CASP9 by binding.
  Evidence (PMID 9390557; Homo sapiens, HeLa cell): Caspase-9 and apaf-1 bind to each other via their respective nh2-terminal ced-3 homologous domains in the presence of cytochrome c and datp, an event that leads to caspase-9 activation.
- CYCS up-regulates the activity of APAF1 by binding.
  Evidence (PMID 15829969; Homo sapiens): During apoptosis, Apaf-1 binds to cytochrome c and in the presence of ATP/dATP forms an apoptosome, leading to the recruitment and activation of the initiator caspase, caspase-9.
  Evidence (PMID 15907471; Homo sapiens): Cytochrome c (Cyt c) is then released from the intermembrane space of the mitochondrion into the cytosol, where it binds to apoptotic protease-activating factor 1 (Apaf-1) in the presence of ATP/dATP to form the apoptosome.
  Evidence (PMID 9267021; Homo sapiens; Cytochrome C released from mitochondria): Once released from mitochondria, cytochrome c binds to Apaf-1, which may trigger the activation of caspase-3 in the presence of dATP.
  Evidence (PMID 16977332; Homo sapiens): Apaf-1 exists in an inactive conformation in cells and is activated through binding to cytochrome c and dATP.
- BAX (Apoptosis regulator BAX) up-regulates CYCS by relocalization.
  Evidence (PMID 10629050; Homo sapiens; Translocation from Mitochondria to Cytosol): The integration of bax oligomers in the outer mitochondrial membrane is followed by cytochrome crelease
- BCL2L1 (Bcl-2-like protein 1) down-regulates BAX by binding.
  Evidence (PMID 9670005; Homo sapiens): The presence of an anti-apoptotic molecule such as bcl-2 or bcl-xl can inhibit the activation of bax following a death signal.
- BCL2L1 down-regulates the activity of APAF1 by binding.
  Evidence (PMID 9539746; Homo sapiens): These experiments demonstrate that bcl-xl associates with caspase-9 and apaf-1, and show that bcl-xl inhibits the maturation of caspase-9 mediated by apaf-1.
- CASP8 (Caspase-8) up-regulates Apoptosis (phenotype) (indirect).
  Evidence (PMID 14585074; Homo sapiens): Downstream of caspase-8 activation, apoptosis induction takes place
- CASP8 up-regulates the activity of BID by cleavage at Asp60 (GYDELQTdGNRSSHS).
  Evidence (PMID 9727492; Homo sapiens, MCF-7 cell): Caspase-8 cleaves bid at aspartic acid residue 60 (asp60) cleavage of bid by casp8 releases its potent proapoptotic activity
- CASP8 up-regulates the activity of CASP9 (indirect).
  Evidence (PMID 10988287; in vitro): One indirect means through which caspase-8 might regulate caspase-9 activation is through a bcl-2-regulated pathway.
- CASP8 up-regulates the activity of CASP3 by cleavage.
  Evidence (PMID 16964285; Homo sapiens, HEK-293 cell): Casp8 induces apoptosis by directly activating casp3.
- CASP8 up-regulates CASP6 by cleavage.
  Evidence (PMID 9727491; Homo sapiens): Casp8 can activate downstream caspases like caspase-6, and caspase-7 by directly cleaving them.
- p38 (protein family: MAPK13, MAPK12, MAPK11, MAPK14) destabilizes BCL2L11 by phosphorylation at Ser69 (GPLAPPAsPGPFATR).
  Evidence (PMID 15486195; Rattus norvegicus): Ser69 can also be phosphorylated by JNK and p38MAPK at least in vitro. Phosphorylation of BimEL on Ser69 promotes its ubiquitination.
- AKT (protein family: AKT1, AKT2, AKT3) down-regulates the activity of CASP9 by phosphorylation at Ser196 (KLRRRFSsLHFMVEV).
  Evidence (PMID 9812896; in vitro): Akt phosphorylated recombinant Casp9 in vitro on serine-196 and inhibited its protease activity.
- AKT (protein family) down-regulates Apoptosis (phenotype) (indirect).
  Evidence (PMID 14663477; in vitro): Multiple studies supporting the role of Akt in apoptosis suppression have connected Akt to cell death regulation either by demonstrating its downregulation following pro-apoptotic insults, or by using gene-transfer experiments that transduce both activated, anti-apoptotic and inactive, pro-apoptotic mutants of Akt.
- AKT (protein family) down-regulates the activity of BAD by phosphorylation at Ser118 (GRELRRMsDEFVDSF).
  Evidence (PMID 9346240; Homo sapiens, neuron): Experiments in this study reveal that akt phosphorylates bad both in vitro and in vivo and that akt-mediated phosphorylation of bad effectively blocks bad induced cell death.[...] In addition, these findings implicate a particular phosphorylation site on bad, serine 136, in the suppression of bad-mediated death by akt.[...]The Phosphorylation of bad may lead to the prevention of cell death via a mechanism that involves the selective association of the phosphorylated forms of bad with 14-3-3 protein isoforms. Akt phosphorylates bad in vitro and in vivo we show that growth factor activation of the pi3'k/akt signaling pathway culminates in the phosphorylation of the bcl-2 family member bad, thereby suppressing apoptosis and promoting cell survival. Akt phosphorylates bad in vitro and in vivo erbb-mediated phosphorylation of bad by akt promotes survival by blocking the interaction of this pro-apoptotic molecule with bcl-2 and bcl-x proteins
- APAF1 (Apoptotic protease-activating factor 1) up-regulates the activity of CASP9 by binding.
  Evidence (PMID 15829969; Homo sapiens): During apoptosis, Apaf-1 binds to cytochrome c and in the presence of ATP/dATP forms an apoptosome, leading to the recruitment and activation of the initiator caspase, caspase-9 .
- CASP3 (Caspase-3) up-regulates the activity of CASP9 by cleavage at Asp330 (LRTFDQLdAISSLPT).
  Evidence (PMID 15657060; Homo sapiens, U-937 cell): In turn, casp3 directs feedback cleavage of casp9 at asp-330 to generate p37 and p10 subunits.
  Evidence (PMID 14585074; Homo sapiens): Active caspase-3 itself is able to process its upstream , caspase-8 and caspase-9, establishing a self-amplifying loop of caspase activation
- CASP3 up-regulates the activity of BAD by cleavage.
  Evidence (PMID 15231831; Homo sapiens, neuron): Casp3 cleaves bad at asp-61. In addition, caspases convert bad(l) into a pro-death fragment that resembles the short splice variant.
- CASP3 down-regulates the activity of PARP1 [nuclear factor] by cleavage.
  Evidence (PMID 11907276; Mus musculus, L-929 cell): Caspase-3 cleaves parp-1. During cd95-mediated apoptosis proteolytic inactivation of parp-1 by caspases prevents atp depletion and thereby ensures the execution of the apoptotic process
- CASP6 (Caspase-6) up-regulates the activity of N (Nucleoprotein, Severe acute respiratory syndrome-related coronavirus) by cleavage at Asp400 (VTLLPAAdMDDFSRQ), Asp403 (LPAADMDdFSRQLQN).
  Evidence (PMID 18155731; Chlorocebus aethiops, Vero cell): Caspase-6 is activated through the intrinsic pathway and mediates C-terminal cleavage of SARS-CoV N at residues 400 and 403
- FADD (FAS-associated death domain protein) up-regulates the activity of CASP8 by binding.
  Evidence (PMID 11717445; Homo sapiens): Fadd recruits caspase-8 through homotypic interactions of death-effector domains (deds), leading to caspase-8 activation and apoptosis. In turn, fadd recruits the zymogen form of the apoptosis-initiating protease caspase-8, through homophilic interaction of death effector domains.
- TRADD (Tumor necrosis factor receptor type 1-associated DEATH domain protein) up-regulates the activity of FADD by binding.
  Evidence (PMID 8565075; Homo sapiens, HEK-293 cell): The strong interaction between tradd and fadd occurs via their death domains.
  Evidence (PMID 18545270; Homo sapiens): Tradd recruits fadd
- BAD (Bcl2-associated agonist of cell death) down-regulates the activity of BCL2L1 by binding.
  Evidence (PMID 15694340; Homo sapiens, HEK-293 cell): Bad, however, bound tightly to bcl-2, bcl2l1, and bcl2l2
- BAD down-regulates the activity of BCL2 by relocalization.
  Evidence (PMID 15694340; Homo sapiens, HEK-293 cell): Apoptosis is initiated when Bcl-2 and its prosurvival relatives are engaged by proapoptotic BH3-only proteins via interaction of its BH3 domain with a groove on the Bcl-2-like proteins. These interactions have been considered promiscuous, but our analysis of the affinity of eight BH3 peptides for five Bcl-2-like proteins has revealed that the interactions vary over 10,000-fold in affinity, and accordingly, only certain protein pairs associate inside cells. Bim and Puma potently engaged all the prosurvival proteins comparably. Bad, however, bound tightly to Bcl-2, Bcl-xL, and Bcl-w but only weakly to A1 and not to Mcl-1.
- BCL2 (Apoptosis regulator Bcl-2) down-regulates the activity of BAX by binding.
  Evidence (PMID 8183370; Homo sapiens, B-lymphocyte, lymphoma cell): Bcl-2 has the unique oncogenic role of extending cell survival by inhibiting a variety of apoptotic deaths. Bcl-2 exerts its action through heterodimerization with bax.
- N (Nucleoprotein, Severe acute respiratory syndrome-related coronavirus) up-regulates Apoptosis (phenotype) (indirect).
  Evidence (PMID 15294014; Chlorocebus aethiops, COS-1 cell): In the present paper, we show that SARS-CoV N is capable of inducing apoptosis of COS-1 monkey kidney cells in the absence of growth factors by down-regulating ERK (extracellular-signal-regulated kinase), up-regulating JNK (c-Jun N-terminal kinase) and p38 MAPK (mitogen-activated protein kinase) pathways, and affecting their downstream effectors.
  Evidence (PMID 17453707; Chlorocebus aethiops, COS-1 cell): SARS-CoV Nucleocapsid Protein Induced Apoptosis of COS-1 Mediated by the Mitochondrial Pathway
  Evidence (PMID 16845612; Homo sapiens, lung fibroblast cell line): Co-transfection of M and N enhances the induction of apoptosis by M or N alone, which also suggests that the structural proteins of SARS-CoV may play an important role not only in the process of invasion but also in the pathogenetic process in cells.
- PARP1 (Poly [ADP-ribose] polymerase 1) [nuclear factor] down-regulates Apoptosis (phenotype) (indirect).
  Evidence (PMID 11907276; Mus musculus): Caspase-3 cleaves parp-1. During cd95-mediated apoptosis proteolytic inactivation of parp-1 by caspases prevents atp depletion and thereby ensures the execution of the apoptotic process

Genes: 3a, 3b, 6, 7a, 7b, 8a, AKT1, AKT2, AKT3, APAF1, BAD, BAX, BCL2, BCL2L1, BCL2L11, BID, CASP3, CASP6, CASP8, CASP9, CYCS, E, FADD, FAS, FASLG, M, MAPK11, MAPK12, MAPK13, MAPK14, MCL1, N, PARP1, S, TNF, TNFRSF1A, TRADD, rep